1,2-Dipalmitoylphosphatidylcholine
Salmo salar, Comparative Toxicogenomics Database, MeSH D015060

Effects on cell and tissue processes:
- [Dichlorodiphenyl Dichloroethylene affects lipid metabolic process] which results in increased abundance of 1,2-Dipalmitoylphosphatidylcholine, in Hepatocytes, Cells, Cultured (PMID 29148584)
